DDX58-MAP3K14-MAVS complex
Homo sapiens, CORUM

RIG-I is the initial intracellular sensor for respiratory syncytial virus (RSV) infection (PMID:17108032).

Synonyms: RIG-I-MAVS-NIK complex; DDX58-MAVS-MAP3K14 complex; DDX58-MAP3K14-MAVS complex
Functions: pattern recognition receptor signaling pathway; positive regulation of type I interferon production; RIG-I signaling pathway; response to dsRNA; innate immune response; positive regulation of NF-kappaB transcription factor activity; defense response to virus
Cell line: HEK293 cells
Purification: anti tag coimmunoprecipitation
Reference: PMID 18550535

Subunits (3):
- MAVS (mitochondrial antiviral signaling protein): Mitochondrial antiviral-signaling protein
- MAP3K14 (mitogen-activated protein kinase kinase kinase 14): Mitogen-activated protein kinase kinase kinase 14
- RIGI (RNA sensor RIG-I): Antiviral innate immune response receptor RIG-I
